Pathway figure: Key genes regulating IAA, ABA, and GA signaling
Paper: Intrinsic Mechanism of CaCl2 Alleviation of H2O2 Inhibition of Pea Primary Root Gravitropism. Ruonan Wei, et al. Int J Mol Sci. 2024 Aug;25(16). PMC11354692, F6

Caption: Key genes regulating IAA, ABA, and GA signaling. (A) IAA signaling. (B) ABA signaling. (C) GA signaling. Red and blue boxes indicate up- and down-regulated genes, respectively. The trunk of the graph represents key genes obtained based on the KEGG database. The normalized mean expression of each gene is represented by a color cell based on the color scale. All blue backgrounds in the figure represent key protein regulatory pathways of signaling pathways
